KinT, Thioesterase (MITE MITE0000323; genpept MHN9097960.1)

standalone ArCP–TE  didomain protein (standalone ArCP–TE  didomain protein, acting trans).
Entry retired

Reaction 1: cyclization. Intramolecular  cyclization of hydroxy-ornithine in kineochelin siderophore
  *C(=O)[C](CCCNO)NC(=O)[C](CO)NC(=O)[C](CO)NC(=O)[C](CCCN(O)C=O)NC(=O)CNC(=O)[C@]1N=C(c2ccccc2O)O[C@]1C => CC1OC(c2ccccc2O)=NC1C(=O)NCC(=O)NC(CCCN(O)C=O)C(=O)NC(CO)C(=O)NC(CO)C(=O)NC1CCCN(O)C1=O (Intramolecular cyclization of hydroxy-ornithine in kineochelin siderophore) [intermediate]
  reaction SMARTS: [#6@:1]1(/[#6:2](-[#7:4]-[#6:5]-[#6:6](-[#7:8]\[#6@:9](-[#6:17](-[#7:19]\[#6@@:20](-[#6:23](-[#7:25]/[#6@@:26](-[#6:29](-[#7:31]/[#6@:32](-[#6:38](-[*])=[#8:39])-[#6:33]-[#6:34]-[#6:35]-[#7:36]-[#8:37])=[#8:30])-[#6:27]-[#8:28])=[#8:24])-[#6:21]-[#8:22])=[#8:18])-[#6:10]-[#6:11]-[#6:12]-[#7:13](-[#6:15]=[#8:16])-[#8:14])=[#8:7])=[#8:3])-[#7:42]=[#6:44](-[#6:46]2:[#6:50]:[#6:51]:[#6:49]:[#6:47]:[#6:48]:2-[#8:52])-[#8:43]-[#6@@:41]-1\[#6:45]>>[#6@:1]1(/[#6:2](-[#7:4]-[#6:5]-[#6:6](-[#7:8]\[#6@:9](-[#6:17](-[#7:19]\[#6@@:20](-[#6:23](-[#7:25]/[#6@@:26](-[#6:29](-[#7:31]/[#6@@:32]2-[#6:38](-[#7:36](-[#8:37])-[#6:35]-[#6:34]-[#6:33]-2)=[#8:39])=[#8:30])-[#6:27]-[#8:28])=[#8:24])-[#6:21]-[#8:22])=[#8:18])-[#6:10]-[#6:11]-[#6:12]-[#7:13](-[#6:15]=[#8:16])-[#8:14])=[#8:7])=[#8:3])-[#7:42]=[#6:44](-[#6:46]2:[#6:50]:[#6:51]:[#6:49]:[#6:47]:[#6:48]:2-[#8:52])-[#8:43]-[#6@@:41]-1\[#6:45]
  evidence: Inference from genomic data and chemical structure; doi:10.64898/2026.02.23.707395

References: doi:10.64898/2026.02.23.707395